Efonidipine hydrochloride ethanolate (JAN)
KEGG drug D01604
Also called: Efonidipine hydrochloride ethanol; Efonidipine hydrochloride; NZ 105 ethanolate; Landel (TN)

## Properties
  Formula: C34H38N3O7P. C2H6O. HCl
  Exact mass: 713.2633
  Mol weight: 714.18

## Efficacy
  Antihypertensive, Vasodilator, Calcium channel blocker

## Targets
  CACNA1-L

## Pathways of the targets
  Calcium signaling pathway (hsa04020)
  Cardiac muscle contraction (hsa04260)
  Adrenergic signaling in cardiomyocytes (hsa04261)
  Vascular smooth muscle contraction (hsa04270)

## Interactions
  Drug interaction

## Class
  Cardiovascular agent
  DG01575  Calcium channel blocker
  DG01496  Calcium channel L type blocker
  DG01573  Calcium channel T type blocker
  DG03231  Antihypertensive
  DG01928  Dihydropyridine calcium channel blocker

## Classification
  Therapeutic category of drugs in Japan > 2  Agents affecting individual organs > 21  Cardiovascular agents > 214  Antihypertensives > 2149  Others
  Drug groups > Cardiovascular agent > DG01575  Calcium channel blocker > DG01496  Calcium channel L type blocker > DG01382  Efonidipine
  Drug groups > Cardiovascular agent > DG01575  Calcium channel blocker > DG01573  Calcium channel T type blocker > DG01382  Efonidipine
  Drug groups > Cardiovascular agent > DG03231  Antihypertensive > DG01928  Dihydropyridine calcium channel blocker > DG01382  Efonidipine
  Drug classes > Cardiovascular agent > DG01928  Dihydropyridine calcium channel blocker
  Drug classes > Cardiovascular agent > DG03231  Antihypertensive
  Target-based classification of drugs > Ion channels > Voltage-gated ion channels > Calcium channels > CACNA1-L

## Comment
  Dihydropyridine derivative
  Therapeutic category: 2149
  Chemical structure group: DG01382
  Product (DG01382): D01604<JP>

## Cross-references
  CAS: 111011-76-8
  PubChem: 7848667
  LigandBox: D01604
